One subsystem of OptFlux repository model iAK692, a genome-scale metabolic model of an organism that the file does not name: 2 reactions.

reaction | equation | compartment | EC | gene rule | PMID
Copper (Cu+2) transport via diffusion (extracellular to periplasm) | Cu2+ [cytosol] ⇌ Cu2 [extra_organism] | several | - | - | -
Boundary reactions, extra_organism, both ways: Cu2.

Subsystem: Cu2+ exchange